Curated chemical-gene interactions, Comparative Toxicogenomics Database
Organism: Primates

Interactions in context:
- the compound inhibits the reaction [1-Methyl-4-phenyl-1,2,3,6-tetrahydropyridine results in increased expression of FOSB protein] (PMID 8714707)

Compound: Cabergoline (MeSH D000077465)
